An enzyme

Reaction
  amicoumacin A 2-phosphate + H2O = amicoumacin A + phosphate

Reactions in KEGG
  Amicoumacin A 2-phosphate + H2O <=> Amicoumacin A + Orthophosphate (R12531)

Substrates
  amicoumacin A 2-phosphate; H2O

Products
  amicoumacin A; phosphate

Name of this enzyme: amicoumacin phosphatase
EC 3.1.3.107
Class: Hydrolases > Acting on ester bonds > Phosphoric-monoester hydrolases
Systematic name: amicoumacin 2-phosphate phosphohydrolase
Also called: amiO (gene name)

Comment
  This bacterial enzyme activates the antibiotic amicoumacin A by removing a phosphate group that is added by EC 2.7.1.230, amicoumacin kinase.

Orthologs
  amicoumacin phosphatase (amiO, K23984)

History
  EC 3.1.3.107 created 2019

References
  Terekhov SS et al. Ultrahigh-throughput functional profiling of microbiota communities. Proc Natl Acad Sci U S A 115:9551-9556 (2018) PMID:30181282
